MNXR180306: TR_met818_c_m

Reaction: Ferricytochrome b5 (MNXM726600) [side 1] = Ferricytochrome b5 (MNXM726600) [side 2]
Mass and charge balanced. Transport between compartments.

The same reaction in each source database:
- ModelSEED rxn33371 (TR_met818_c_m): Ferricytochrome b5 [inside] = Ferricytochrome b5 [outside]
- ModelSEED rxn33378 (TR_met818_c_r): Ferricytochrome b5 [inside] = Ferricytochrome b5 [outside]
- ModelSEED rxn33381 (TR_met818_c_p): Ferricytochrome b5 [inside] = Ferricytochrome b5 [outside]
